Relations of Homo sapiens TRNT1 in Recon X, through Pathway Commons
These relations were computed from reaction records, so a cited paper may support only one of the underlying steps.

TRNT1 catalyses a step that follows the step catalysed by FLAD1 [PMID 14977409, 16643857, 17049878, 17466261].
TRNT1 catalyses a step that precedes the step catalysed by DEGS1 [PMID 9188692, 14977409, 17466261]; ENPP1 [PMID 1315502, 14977409, 17466261]; PRODH2 [PMID 10192398, 14977409, 17466261].
TRNT1 controls transport of the chemical FAD [PMID 14977409, 17466261].